Relations of Homo sapiens QSOX1 in Comparative Toxicogenomics Database, through Pathway Commons
Pathway Commons computed the links between genes from records about chemicals. Many just mean that two genes share a chemical or a treatment in the cited papers.

QSOX1 has its expression controlled by TP53 [PMID 15016801].
QSOX1 is affected by 17beta-estradiol [PMID 15289156, 23019147, 31614463]; 2,2',4,4',5,5'-hexachlorobiphenyl [PMID 20638727]; 2,2',4,4'-Tetrabromodiphenyl ether [PMID 31675489]; 2,3,7,8-tetrachlorodibenzodioxine [PMID 20106945, 21632981, 32109520, 33387578]; 2,4,6-tribromophenol [PMID 31675489]; 2,4-dibromophenyl 2,4,6-tribromophenyl ether [PMID 31675489]; 3,3',5,5'-tetrabromobisphenol A [PMID 31675489]; 5-fluorouracil; Arsenic Trioxide [PMID 19128835]; CGP 52608 [PMID 28238834]; Copper [PMID 20971185]; Delta(9)-tetrahydrocannabinol [PMID 29691375]; Lactic Acid [PMID 30851411]; Vitamin E [PMID 19244175]; acetochlor [PMID 34516295]; aflatoxin B1 [PMID 22100608, 27153756]; all-trans-retinoic acid [PMID 33167477]; benzo[a]pyrene [PMID 21569818, 22316170, 27901495]; bisphenol A [PMID 31675489]; calcitriol [PMID 21592394]; cisplatin [PMID 27392435]; copper(II) sulfate [PMID 19549813]; cyclosporin A [PMID 20106945, 27989131]; decabromodiphenyl ether [PMID 31675489]; dicrotophos [PMID 28302478].
QSOX1 is affected by formaldehyde [PMID 18045764]; gefitinib [PMID 16685379]; genistein [PMID 15289156, 17341692, 20884965, 23019147]; graphene oxide [PMID 33219560]; hydrogen peroxide [PMID 12419474]; ketoconazole [PMID 36621641]; methoxyacetic acid [PMID 15103026]; nickel atom [PMID 25583101]; paclitaxel [PMID 15000894]; promegestone [PMID 15103026]; quercetin [PMID 21632981]; sunitinib [PMID 31533062]; temozolomide [PMID 31758290]; tert-butyl hydroperoxide [PMID 12419474]; testosterone [PMID 21592394]; trichostatin A [PMID 28542535]; troglitazone [PMID 19140230]; urethane [PMID 28818685]; valproic acid [PMID 15901671, 19101580, 29154799].
QSOX1 is in a complex with RORA.